Caption: The emergence of wings may have triggered the innovation of the last moult and the origin of (hemimetabolan) metamorphosis. One of the first innovations could have been the upregulation of E93 expression in mature nymphs. This could have contributed to wing maturation, prothoracic gland degeneration and adult commitment of epidermis. Another necessary requirement would be for JH to play an inhibitory role in metamorphosis, repressing E93, possibly through Kr-h1, as in extant insects. Refinements of this incipient MEKRE93 pathway would have adjusted the regulation of the genes involved, mainly Kr-h1 and E93, in different tissues and at the appropriate times. Differential solutions for ‘condensing’ juvenile and/or subadult stages in different lineages would have produced the life cycle diversity that we observe today in hemimetabolan species. The same Kr-h1–E93 axis could have regulated the tendency to attenuate the development of the wing pads in nymphal instars. (Online version in colour.)
Paper: The innovation of the final moult and the origin of insect metamorphosis. Xavier Belles. Philos Trans R Soc Lond B Biol Sci. 2019 Oct 14;374(1783):20180415. PMC6711288, F5
Pathway figure: Emergence of wings may have triggered the innovation of the last moult and the origin of (hemimetabolan) metamorphosis
